Pathway figure: Altered Transcriptional Regulation of Glycolysis in Circulating CD8+ T Cells of Rheumatoid Arthritis Patients
Paper: Altered Transcriptional Regulation of Glycolysis in Circulating CD8+ T Cells of Rheumatoid Arthritis Patients. Shilpa Harshan, et al. Genes (Basel). 2022 Jul;13(7):1216. PMC9323564, F16
Text mining of the figure suggests these Homo sapiens genes: GAPDH, TALDO1, IDNK, IDH3A, OGDH, DLD, NDUFA12, NDUFB10, NDUFB11, ATP5F1C, ATP5MG, UQCRHL, COX6A1
Text mining of the figure suggests these Mus musculus genes: Gapdh, Taldo1, Idnk, Idh3a, Ogdh, Dld, Ndufa12, Ndufb10, Ndufb11, Atp5f1c, Atp5mg, H20, Cox6a1

Caption: Differential expression of enzymes involved in glycolysis, pentose phosphate pathway, TCA cycle and oxidative phosphorylation in RA CD8+ Tem cells. Solid red UP arrows indicate upregulation/increased activity. Solid blue down arrows indicate downregulation. Light red arrows indicate statistically significant upregulation with low read counts. Pathways where the overall effect of differential regulation on the activity of the pathway is ambiguous are marked by a question mark. PPP—pentose phosphate pathway; G6P—glucose-6-phosphate; F6P—fructose-6-phosphate; GA3P—glyceraldehyde-3-phosphate.
